Pathway figure: The main findings on HMEC-1
Paper: Antioxidant activity of glucosamine and its effects on ROS production, Nrf2, and O-GlcNAc expression in HMEC-1 cells. B. Fernández-Rojas, et al. Curr Res Toxicol. 2023;5(2):100128. PMC10558709, F7
Automatic matches of the figure's words to Homo sapiens gene names (unchecked): OGA, OGT, CAT, NQO1

Caption: Summary of the main findings on HMEC-1. GlcN is incorporated into the cell by glucose transporters (purple line), then is incorporated into the hexosamine biosynthetic pathway (HBP), where the uridine diphosphate (UDP)-GlcNAc substrate is used by the OGT enzyme for O-GlcNAc (blue box) several proteins, while the enzyme OGA removes it. GlcN treatment increases O-GlcNAcylation (blue lines), reactive oxygen species (ROS) production, and nuclear factor erythroid-2-related factor 2 (Nrf2) expression in human dermal microvascular endothelial cells-1 (HMEC-1). The inhibition of O-GlcNAcylation, with OSMI-1, prevents (orange lines) ROS production and Nrf2 expression, suggesting that these processes are related. In addition, GlcN also could scavenge some ROS. Biorender.com GPx = glutathione peroxidase, CAT = catalase, SOD = superoxide dismutase, GSH = glutathione, NQO1 = NAD(P)H quinone oxidoreductase 1, HOCl = hypochlorous acid, ONOO– = peroxynitrite anion, O2•- = superoxide anion, ROO• = peroxyl radicals, H2O2 = hydrogen peroxide, OH• = hydroxyl radicals, HMEC-1 = human dermal microvascular endothelial cells-1. Created with BioRender.com.
